Pathway figure: Metabolic regulatory mechanism of the HER3 signaling pathway
Paper: HER3 beyond the canonical paradigm: a versatile signaling hub in oncogenesis and therapeutic resistance. Ying Li, et al. J Transl Med. 2026;24(NA). PMC13097974, F4
Candidate Homo sapiens genes, from OCR of the figure and alias matching: SLC7A11, GIT1, MAP3K4, PTEN, HK2, PDK1, GPX4, MYC, LDHA, LPO

Caption: The metabolic regulatory mechanism of the HER3 signaling pathway. (G6P, glucose-6-phosphate; PUFA, polyunsaturated fatty acid)
